Curated chemical-gene interactions, Comparative Toxicogenomics Database
Organism: Nilaparvata lugens

Interactions in context:
- CHRNA1 protein mutant form results in decreased susceptibility to the compound (PMID 15937112)
- CHRNA3 protein mutant form results in decreased susceptibility to the compound (PMID 15937112)
- NACHRA8 protein results in increased susceptibility to the compound (PMID 26259922)

Effects on cell and tissue processes:
- [clothianidin results in decreased response to insecticide] which results in decreased susceptibility to the compound, in Body Regions (PMID 30765055)
- [nitenpyram results in decreased response to insecticide] which results in decreased susceptibility to the compound (PMID 31153474)
- [sulfoxaflor results in decreased response to insecticide] which results in decreased susceptibility to the compound, in Tissues (PMID 30488546)

Compound: imidacloprid (MeSH C082359)
